Ubiquitous AP-3 Adaptor complex, sigma3b variant
Organism: Mus musculus
Complex Portal accession: CPX-5146
Also called: AP-3 complex; beta3A-AP-3 complex; AP-3 complex, sigma3b variant; Adaptor protein complex 3; beta3A-AP-3 complex, sigma3b variant
Assembly: Heterotetramer

Adaptor complex that links clathrin to the membrane surface of endosomal vesicles and is required for the biogenesis of specialized organelles of the endosomal-lysosomal system, such as melanosomes and platelet dense granules. Once Rab32 (Q9CZE3) and Rab38 (Q8QZZ8) are activated by BLOC-3 (CPX-5083), they interact with AP-3, AP-1 (CPX-5141, CPX-5142 and CPX-5143) and BLOC-2 (CPX-5084) complexes which function as adaptor complexes on early/recycling endosome tubules, where cargoes are loaded into vesicles or transport intermediates and transported to nascent melanosomes and platelet dense granules.

Properties: Member of the adaptor protein (AP) complex family, which includes AP-1, AP-2, AP-3, AP-4 and AP-5 complex. All AP complexes are made of four different types of adaptin chains: one small sigma chain; one medium mu chain; and two large chains, a beta and gamma in AP-1, alpha in AP-2, delta in AP-3, epsilon in AP-4 and zeta in AP-5. AP complexes also share similar structure, constituted of an 90 x 70 x 70 A globular core or head flanked by two approximately 30 A globular appendages or ears. The stalk or hinge that joins the head to the ears is thought to be flexible because the disposition of the ears with respect to the head can vary.

Gene Ontology: vesicle-mediated transport (GO:0016192); clathrin-coated vesicle cargo loading, AP-3-mediated (GO:0035654); AP-3 adaptor complex (GO:0030123); clathrin binding (GO:0030276); early endosome (GO:0005769); platelet dense granule organization (GO:0060155); melanosome assembly (GO:1903232); cargo adaptor activity (GO:0140312)

Components:
- Ap3d1 (AP-3 complex subunit delta-1, UniProt O54774), 1 copy
- Ap3s2 (AP-3 complex subunit sigma-2, UniProt Q8BSZ2), 1 copy
- Ap3m1 (AP-3 complex subunit mu-1, UniProt Q9JKC8), 1 copy
- Ap3b1 (AP-3 complex subunit beta-1, UniProt Q9Z1T1), 1 copy

Evidence: biological system reconstruction evidence based on inference from background scientific knowledge used in manual assertion (ECO:0005547)
References: PMID 19497727, PMID 23247405, PMID 10611976